2-methylpyrrolidine
Rattus norvegicus, Comparative Toxicogenomics Database, MeSH C520125

Interactions in context:
- 2-methylpyrrolidine binds to and results in decreased activity of HRH3 protein (PMID 17169555)
